Automatic matches of the figure's words to Homo sapiens gene names (unchecked): SURF6, DDX4, ZNF692, XPO1, SSB, MDM2, BRCA1, RAD51, NPM1

Caption: Molecular interactions of NPM1. (a) NPM1 is a DNA repair factor. Phosphorylation of NPM1 (-P) at T199 is mediated by CDK1/2 in the S phase and leads to NPM1 recruitment to DNA double-stranded breaks (DSBs), where the proteins participate in the initiation of repair by homologous recombination (HR): SUMOylation of NPM1 by Arf at K263 helps recruit HR factors, including CTIP, BRCA1, and RAD51. In single-stranded break (SSB) repair, NPM1 interacts with APE1 to facilitate the base excision repair (BER) pathway. (b) NPM1 is abundantly found in nucleoli and interacts with SURF6, DDX4, and ZNF692 for ribosome biogenesis and the formation of nuclear condensates. (c) NPM1 regulates MDM2 and is involved in the PIDDosome complex with caspase 2, resulting in cell cycle arrest and apoptosis. (d) NPM1 monomers and pentamers of wild-type (or mutated) NPM1 are exported to the cytoplasm via XPO1. There, NPM1 interacts with MAPK31 (part of the MAPKKK pathway), thereby impacting proliferation and differentiation
Paper: AML Disparities Across Racial Ancestry Groups: A Spotlight on the NPM1 Mutations. Sarvath Aafreen Sanaullah, et al. Int J Mol Sci. 2026 Jan;27(1). PMC12787247, F2
Pathway figure: Molecular interactions of NPM1
